Relations of Homo sapiens ANKRD34A in Comparative Toxicogenomics Database, through Pathway Commons
Gene-to-gene relations here were derived automatically, often by joining two papers through a shared chemical. They need not mean that one gene acts on the other.

ANKRD34A is affected by CGP 52608 [PMID 28238834]; FR900359 [PMID 37730182]; S-(1,2-dichlorovinyl)-L-cysteine [PMID 35811015]; acrylamide [PMID 32763439]; aflatoxin B1 [PMID 27153756]; aristolochic acid A [PMID 33212167]; arsenite(3-) [PMID 23974009]; benzo[a]pyrene [PMID 27901495]; cisplatin [PMID 27392435]; melphalan [PMID 22363485]; methotrexate [PMID 24449571]; niclosamide [PMID 36318118]; propanal [PMID 26079696]; silicon dioxide [PMID 25895662]; temozolomide [PMID 31758290]; triclosan [PMID 30510588]; urethane [PMID 28818685].
ANKRD34A is in a complex with RORA.